Organisms with evidence: Chlamydomonas reinhardtii
Source: PlantCyc 17.0

Reaction steps:
1. an acyl-CoA + sn-glycerol 3-phosphate => a 2-lysophosphatidate + coenzyme A (EC 2.3.1.15)
   enzyme: glycerol-3-phosphate O-acyltransferase [Arabidopsis thaliana], encoded by GPAT6 (AT2G38110), AT3G11430, GPAT4 (AT1G01610), AT5G06090
   enzyme: glycerol-3-phosphate O-acyltransferase [Arabidopsis thaliana], encoded by GPAT1 (AT1G06520); located in mitochondrion, endoplasmic reticulum membrane; evidence: PMID 12897259, 15806101. Note: GPAT1 encodes a membrane-associated mitochondrial localized protein with glycerol-3-phosphate acyltransferase activity, based on genetic complementation of a yeast mutant. The transcript is expressed in flower buds, siliques, leaves, and roots based on Northern blots and it has been associated with several tissues via microarray expression analysis, as well. Homozygous mutant gpat1 plants are male sterile due to aberrant tapetal degradation and pollen development. These mutants also have abnormal glycerolipid levels. Substrate specificity assays in yeast extracts demonstrated that GPAT1 seems to be quite specific for sn-glycerol 3-phosphate (G-3-P) because the levels of G-3-P acylation do not show any reduction when dihydroxyacetone phosphate, lysophosphatidic acid, or sterols are added to the reaction mixture. In contrast the enzyme appears to accept several different saturated and unsaturated acyl:CoA donors. In the absence of 5 mM EDTA in the reaction mixture, the highest levels of sn-glycerol 3-phosphate acylation occured in the presence of C16:1-CoA and C18:1-CoA. However, in the presence of 5 mM EDTA, the acyl-donor preference shifted and C18:0-CoA was the best substrate.
   enzyme: glycerol-3-phosphate O-acyltransferase [Arabidopsis thaliana], encoded by GPAT8 (AT4G00400); evidence: PMID 12897259. Note: Glycerol-3-phosphate acyltransferase (GPAT) catalyzes the acylation reaction at the sn-1 position of glycerol 3-phosphate. The plant cell contains three types of GPAT, which are located in the chloroplasts, mitochondria and cytoplasm. The enzyme in chloroplasts is soluble and uses acyl-(acyl-carrier protein) as the acyl donor, whereas the enzymes in the mitochondria and the cytoplasm are bound to membranes and use acyl-CoA as the acyl donor [PMID 7678766, 9370311]. Eight GPAT genes have been identified in Arabidopsis. GPAT1 was shown to encode a mitochondrial enzyme. GPAT4, GPAT5 and GPAT8 were shown to be essential for cutin biosynthesis [PMID 17259262, 17991776]. GPAT2, GPAT3, GPAT6 and GPAT7 have not been characterized yet. Double knockouts gpat4/gpat8 were strongly reduced in cutin and were less resistant to desiccation and to infection by fungus. They also showed striking defects in stomata structure. Overexpression of GPAT4 or GPAT8 in Arabidopsis increased the content of C16 and C18 cutin monomers in leaves and stems by 80%.
2. an acyl-CoA + a 2-lysophosphatidate => a phosphatidate + coenzyme A (EC 2.3.1.51)
   enzyme: lysophosphatidate acyltransferase [Limnanthes douglasii], encoded by LAT2, LAT1; evidence: PMID 12049644, 8539298. Note: LPAAT catalyzes acylation of the sn-2 position of triacylglycerol. The substrate specificity of LPAAT in a given plant species generally determines what fatty acid species are incorporated at the sn-2 position. LPAAT has been cloned from maize and meadow foam. There are two LPAAT genes in meadow foam, whereas only one in maize. The enzyme activity of both LAT1 and LAT2 in meadow foam was confirmed by in vitro assay. In addition, LAT2 was shown to functional complement the E.coli LPAAT deficient strain. LAT1 is a highly selective acyltransferase that could only use 18:1-CoA as a substrate. LAT2 is less selective. The highest activity was shown towards 22:1-CoA, followed by 16:0- and 18:1-CoA. The substrate specificities of LAT1 and LAT2 are consistent with their proposed roles, for LAT1 in membrane lipid biosynthesis and LAT2 in storage lipid biosynthesis. This is plausible. Plant cell membranes predominantly contain C16 and C18 unsaturated fatty acids, whereas storage lipids contain a wide range of fatty acids including saturated fatty acids and very long-chain unsaturated fatty acids. The protein level of LAT1 and LAT2 in different plant tissues was detected by antibodies. LAT1 is present in both leaves and developing seeds, whereas LAT2 is only detected in developing seeds. This again is consistent with their proposed roles. The role of LAT2 in triacylglycerol biosynthesis was further shown by transformation of LAT2 in oil seed rape which does not normally contain 22:1-CoA at the sn-2 position. The transformation of the meadow foam LAT2 inserted 22:1-CoA at the sn-2 position.
   enzyme: 1-acylglycerol-3-phosphate O-acyltransferase [Arabidopsis thaliana], encoded by ATS2 (AT4G30580), AT3G57650, AT1G51260
   enzyme: lysophosphatidate acyltransferase [Pisum sativum], gene not recorded. Note: In vitro assay of the partially purified pea microsomal LPAAT showed that it has higher activity with unsaturated acyl-CoAs than with saturated ones. Acyl-ACPs can not be used as substrates. Among the tested, 18:1-CoA is the most effective acyl-CoA donor. The enzyme can also accept 16:0-CoA. The pea microsomal LPAAT is also selective with acyl acceptors. 1-oleoylglycerol-3-phosphate is used at higher rates than 1-palmitoylglycerol-3-phosphate. This acyl acceptor selectivity is only found with microsomal LPAATs. Neither the reported plastid nor mitochondrial LPAATs displayed such selectivity.
3. H2O + a phosphatidate => phosphate + a 1,2-diacyl-sn-glycerol (EC 3.1.3.4)
   enzyme: phosphatidic acid phosphatase [Arabidopsis thaliana], encoded by LPPε2 (AT5G66450); located in chloroplast; evidence: PMID 17652095. Note: LPPε2 (this protein), LPPε1, and LPPγ are part of a family of lipid phosphatidate phosphatases with prokaryotic origins. All three enzymes can be localized to the plastid based on immunolocalization studies. Of these three, LPPγ has the highest level of transcripts in Arabidopsis shoots. In addition, although heterozygous lppγ mutants produce pollen that have defects in pollen tube germination and no homozygous mutants have been recovered, the lppε1/ lppε2 double mutants appear to have wild type growth and a wild type lipid profile. These data suggest that LPPγ is the most important plastidic member of the family.
   enzyme: phosphatidic acid phosphatase [Arabidopsis thaliana], encoded by LPPε1 (AT3G50920); located in chloroplast; evidence: PMID 17652095. Note: LPPε1 (this protein), LPPε2, and LPPγ are part of a family of lipid phosphatidate phosphatases with prokaryotic origins. All three enzymes can be localized to the plastid based on immunolocalization studies. Of these three, LPPγ has the highest level of transcripts in Arabidopsis shoots. In addition, although heterozygous lppγ mutants produce pollen that have defects in pollen tube germination and no homozygous mutants have been recovered, the lppε1/ lppε2 double mutants appear to have wild type growth and a wild type lipid profile. These data suggest that LPPγ is the most important plastidic member of the family.
   enzyme: 3-sn-phosphatidate phosphohydrolase [Arabidopsis thaliana], encoded by PAH1 (AT3G09560); evidence: PMID 19923426. Note: PAH1 encodes a phosphatidate phosphohydrolase that participates in the eukaryotic phosopholipid biosynthesis. However it is unclear whether all of the phosphatidate that it acts on is derived from the breakdown of membrane phospholipids, such as phosphatidyl choline, or whether some of it can be provided by the de novo biosynthetic pathways. Meanwhile, several experiments suggest that the diacyglycerol produced by this enzyme may feed into the lipid modification pathways present in both the inner and outer envelope membranes of the chloroplast. PAH1 is a member of the lipin family of proteins. Physiological tests performed using pah1/pah double mutants indicate that these loci play an important role in helping Arabidopsis plants endure phosphate deficient conditions.
   enzyme: 3-sn-phosphatidate phosphohydrolase [Arabidopsis thaliana], encoded by PAH2 (AT5G42870); evidence: PMID 19923426. Note: PAH2 encodes a phosphatidate phosphohydrolase that participates in the eukaryotic phosopholipid biosynthesis. However it is unclear whether all of the phosphatidate (PA) that it acts on is derived from the breakdown of membrane phospholipids, such as phosphatidyl choline, or whether some of it can be provided by the de novo PA biosynthetic pathways. Meanwhile, several experiments suggest that the diacyglycerol produced by this enzyme may feed into the lipid modification pathways present in both the inner and outer envelope membranes of the chloroplast. PAH2 is a member of the lipin family of proteins. Physiological tests performed using pah1/pah2 double mutants indicate that these loci play an important role in helping Arabidopsis plants endure phosphate deficient conditions.
   enzyme: phosphatidate phosphatase [Arabidopsis thaliana], encoded by LPP1 (AT2G01180), LPP2 (AT1G15080); evidence: PMID 11278556. Note: Two isoforms of lipid phosphate phosphatase exist in Arabidopsis. The two isoforms take both a 1,2-diacyl-sn-glycerol 3-diphosphate (DGPP) and a 1,2-diacyl-sn-glycerol-3-phosphate as substrates. Isoform LPP1 has a preference of DGPP for substrate, whereas isoform LPP2 does not have preference over the two substrates.
   enzyme: phosphatidic acid phosphatase [Arabidopsis thaliana], encoded by LPPγ (AT5G03080); located in chloroplast; evidence: PMID 17652095. Note: LPPγ (this protein), LPPε1, and LPPε2 are part of a family of lipid phosphatidate phosphatases with prokaryotic origins. All three enzymes can be localized to the plastid based on immunolocalization studies. Of these three, LPPγ has the highest level of transcripts in Arabidopsis shoots. In addition, although heterozygous lppγ mutants produce pollen that have defects in pollen tube germination and no homozygous mutants have been recovered, the lppε1/ lppε2 double mutants appear to have wild type growth and a wild type lipid profile. These data suggest that LPPγ is the most important plastidic member of the family.
4. a 1,2-diacyl-sn-glycerol + a 1,2-diacyl-3-O-(β-D-galactopyranosyl)-sn-glycerol => a triacyl-sn-glycerol + a mono-β-D-galactosylacylglycerol (EC 2.3.1)
   enzyme: galactolipid:diacylglycerol acyltransferase [Chlamydomonas reinhardtii], encoded by PDAT1 (Cre02.g106400); evidence: PMID 23012436. Note: The Chlamydomonas PDAT is a multifunctional enzyme. In vitro enzyme assay showed that it had a strong preference for anionic phospholipids such as phosphatidate, phosphatidylserine, phosphatidylinositol and phosphatidylglycerol. The enzyme had much less activity with phosphatidylethanolamine or phosphatidylcholine. In addition to the typical phospholipid:diacylglycerol acyltransferase activity, the enzyme also had DAG:DAG transacylase activity, which was nonetheless only one-seventh of its PDAT activity. The enzyme was also shown to have a novel activity, galactolipid:diacylglycerol acyltransferase. It was able to use specifically, monogalactosyldiacylglycerol (MGDG) in TAG synthesis. In addition to all the acyltransferase activities, the enzyme also had a broad lipase activity towards TAG, phospholipids and galactolipids.
5. a 1,2-diacyl-sn-glycerol + a phospholipid => a triacyl-sn-glycerol + a lysophospholipid (EC 2.3.1.158)
   enzyme: phospholipid:diacylglycerol acyltransferase [Chlamydomonas reinhardtii], encoded by PDAT1 (Cre02.g106400); evidence: PMID 23012436. Note: The Chlamydomonas PDAT is a multifunctional enzyme. In vitro enzyme assay showed that it had a strong preference for anionic phospholipids such as phosphatidate, phosphatidylserine, phosphatidylinositol and phosphatidylglycerol. The enzyme had much less activity with phosphatidylethanolamine or phosphatidylcholine. In addition to the typical phospholipid:diacylglycerol acyltransferase activity, the enzyme also had DAG:DAG transacylase activity, which was nonetheless only one-seventh of its PDAT activity. The enzyme was also shown to have a novel activity, galactolipid:diacylglycerol acyltransferase. It was able to use specifically, monogalactosyldiacylglycerol (MGDG) in TAG synthesis. In addition to all the acyltransferase activities, the enzyme also had a broad lipase activity towards TAG, phospholipids and galactolipids.
   follows step 3
6. 2 1,2-diacyl-sn-glycerol <=> a triacyl-sn-glycerol + a 2-acylglycerol (EC 2.3.1)
   enzyme: diacylglycerol:diacylglycerol transacylase [Chlamydomonas reinhardtii], encoded by PDAT1 (Cre02.g106400); evidence: PMID 23012436. Note: The Chlamydomonas PDAT is a multifunctional enzyme. In vitro enzyme assay showed that it had a strong preference for anionic phospholipids such as phosphatidate, phosphatidylserine, phosphatidylinositol and phosphatidylglycerol. The enzyme had much less activity with phosphatidylethanolamine or phosphatidylcholine. In addition to the typical phospholipid:diacylglycerol acyltransferase activity, the enzyme also had DAG:DAG transacylase activity, which was nonetheless only one-seventh of its PDAT activity. The enzyme was also shown to have a novel activity, galactolipid:diacylglycerol acyltransferase. It was able to use specifically, monogalactosyldiacylglycerol (MGDG) in TAG synthesis. In addition to all the acyltransferase activities, the enzyme also had a broad lipase activity towards TAG, phospholipids and galactolipids.
   enzyme: diacylglycerol transacylase [Carthamus tinctorius], gene not recorded
   follows step 3
7. a 1,2-diacyl-sn-glycerol + an acyl-CoA => a triacyl-sn-glycerol + coenzyme A (EC 2.3.1.20)
   enzyme: acyl-CoA:diacylglycerol acyltransferase [Arabidopsis thaliana], encoded by AT2G19450; located in endoplasmic reticulum; evidence: PMID 11402213, 10386579, 10571850. Note: DGAT catalyzes the only unique reaction in triacylglycerol biosynthesis. It adds an acyl group to the sn-3 position of diacylglycerol (DAG) and forms triacylglycerol (TAG). DGAT accepts a broad range of acyl-CoA as acyl donor including C18:1, C18:2, and C20:1 acyl-CoA as demonstrated for the Arabidopsis DGAT. Expressing the Arabidopsis cDNA of DGAT in an insect cell culture and in yeast, as well as over-expressing the cDNA in wild type Arabidopsis, demonstrated the DGAT activity in transferring an acyl group to the sn-3 position of DAG [PMID 10386579, 10571850]. Over-expression of the Arabidopsis cDNA in wild type Arabidopsis increased oil deposition in seeds and this increase is correlated to the increased mRNA expression level of DGAT. This indicates that DGAT is a regulatory point of the triacylglycerol biosynthesis pathway.
   enzyme: wax synthase/diacyglycerol acyltransferase [Petunia x hybrida], encoded by WS1. Note: A cDNA clone was isolated from the stigma EST library of Petunia. The cDNA was recombinantly expressed in yeast and the protein was shown to be a bifunctional enzyme having both wax ester synthase as well as DGAT activity. It was also shown that this enzyme is membrane bound alcohol acyltransferase.
   follows step 3

Genes (21): GPAT6, GPAT1, AT3G11430, GPAT4, AT5G06090, GPAT8, LAT2, ATS2, AT3G57650, LAT1, AT1G51260, LPPε2, LPPε1, PAH1, PAH2, LPP1, LPP2, LPPγ, PDAT1, AT2G19450, WS1

The pathway described above is: triacylglycerol biosynthesis (Chlamydomonas)

Identifier: PWYIO2-7
Pathway class: Fatty Acid and Lipid Biosynthesis
References: PMID 23012436

Summary:
Triacylglycerol (TAG) is the major lipid reserve in plants and animals. Many unicellular microalgae also accumulate large amounts of TAG under unfavorable environmental or cultural conditions. This phenomenon makes microalgae a hot target for metabolic engineering for biofuel production. In Chlamydomonas, TAG is formed from diacylglycerol (DAG) with the following possible acyl donors: 1) acyl-CoA (this path is known as the Kennedy pathway which is catalyzed by a DAG acyltransferase; also reported in yeasts, plants and mammals) 2) phospholipids (catalyzed by a phospholipid:DAG acyltransferase; also reported in yeasts and plants) 3) another molecule of DAG (catalyzed by a DAG:DAG transacylase; also reported in plants and mammals) 4) galactolipids (catalyzed by a galactolipid:DAG acyltransferase; has not been reported anywhere else besides Chlamydomonas) The Chlamydomonas phospholipid:DAG acyltransferase (PDAT) is a multifunction enzyme [PMID 23012436]. In addition to its typical PDAT activity, the enzyme also used monogalactosyldiacylglycerol (a major galactolipid of chloroplast membranes) and DAG as acyl donors in TAG synthesis.
